# ZFAND5
Type: protein
Organism: Homo sapiens
Identifier: O76080
Protein name: AN1-type zinc finger protein 5

Curated causal relations that act on it:
- SMURF1 (E3 ubiquitin-protein ligase SMURF1) acts, with unknown effect, on ZFAND5 by ubiquitination.
  Evidence (PMID 20804422; in vitro): Recombinant proteins were used to profile substrate ubiquitination by the Smurf1 ubiquitin ligase on a global scale using protein microarrays. T Proteins ubiquitinated on the protein microarray were confirmed as potential substrates of the Smurf1 activity using an off chip in vitro ubiquitination assay.